cis-3,4-Phenanthrenedihydrodiol-4-carboxylate <=> Phenanthrene-3,4-diol + CO2
KEGG reaction R09166

[Equation]
cis-3,4-Phenanthrenedihydrodiol-4-carboxylate <=> Phenanthrene-3,4-diol + CO2

[Compounds]
- CO2 (C00011, CO2)
- Phenanthrene-3,4-diol (C03164, C14H10O2)
- cis-3,4-Phenanthrenedihydrodiol-4-carboxylate (C18256, C15H12O4)

[Substrate-product pairs]
- Phenanthrene-3,4-diol / cis-3,4-Phenanthrenedihydrodiol-4-carboxylate (RC02457)

[Pathways]
- Polycyclic aromatic hydrocarbon degradation (map00624)
- Microbial metabolism in diverse environments (map01120)

[Enzymes]
- (EC 1.3.-.-)

[Comment]
- cis-3,4-phenanthrenedihydrodiol-4-carboxylate dehydrogenase
